Type: protein
Organism: Homo sapiens

Targets:
1. [this protein] up-regulates the activity of KIF21B by binding. PMID 24086586
2. [this protein] destabilizes NLRP3 by ubiquitination. PMID 27929086

Regulator: TRIM31
Identifier: Q9BZY9
Protein name: E3 ubiquitin-protein ligase TRIM31